Target: MEOX2
Organism: Homo sapiens
Identifier: P50222
Protein name: Homeobox protein MOX-2

Regulation collected from pathway and interaction resources:
1. PAX1 (Paired box protein Pax-1) activates MEOX2 [HPRD, Lit-BM-17, SIGNOR, SPIKE; PMID 11423130, 16713569]
2. PAX3 (Paired box protein Pax-3) activates MEOX2 [DOMINO, HPRD, Lit-BM-17, SIGNOR, SPIKE; PMID 11423130, 16713569]
3. RNF10 (E3 ubiquitin-protein ligase RNF10) activates MEOX2 [Lit-BM-17, SIGNOR; PMID 16335786]
4. CTNNB1 (Catenin beta-1) induces transcription of MEOX2 [TFactS; PMID 15579438]
5. MEF2A (Myocyte-specific enhancer factor 2A) induces transcription of MEOX2 [ExTRI, ORegAnno; PMID 7623821]
6. SP1 (Transcription factor Sp1) induces transcription of MEOX2 [ORegAnno, DoRothEA confidence D; PMID 7623821]
7. ZEB2 (Zinc finger E-box-binding homeobox 2) represses transcription of MEOX2 [ARACNe-GTEx, GEREDB, GOA, SIGNOR, TRRUST, DoRothEA confidence A; PMID 20516212]
8. hsa-miR-301;hsa-miR-301a targets the mRNA of MEOX2 [miRTarBase, ncRDeathDB; PMID 20470754, 22373864]
9. hsa-miR-130a targets the mRNA of MEOX2 [miRTarBase, miRecords; PMID 17957028]
10. hsa-miR-141-5p targets the mRNA of MEOX2 [miRTarBase; PMID 33627047]
11. hsa-miR-221 targets the mRNA of MEOX2 [miRTarBase; PMID 20516212]
12. hsa-miR-301a-5p targets the mRNA of MEOX2 [ncRDeathDB; PMID 22373864]
13. Binding partners, no direction known: CSF2 [HINT, IntAct; PMID 25910212, 25416956]; EFEMP1 [HINT, HuRI; PMID 25910212, 26871637]; EMD [HINT, HuRI; PMID 25910212]; FKBP6 [HINT, HuRI; PMID 25910212]; HSPA2 [HPRD, SPIKE; PMID 16713569]; KDM8 [HINT, HuRI; PMID 26871637]; KRTAP10-9 [HuRI, IntAct; PMID 25416956]; KRTAP12-1 [HuRI, IntAct; PMID 25416956, 31515488]; KRTAP4-12 [HPRD, HuRI, SPIKE; PMID 16189514, 16713569]; PAK1IP1 [HINT, HuRI; PMID 26871637]; PGBD1 [HINT, IntAct; PMID 25910212, 25416956]; RND2 [HPRD, SPIKE; PMID 16189514, 16713569]; SAMM50 [HPRD, SPIKE; PMID 16189514, 17145710]; SMAD3 [HINT, IntAct; PMID 25910212, 25416956]; SPRY1 [HuRI, IntAct; PMID 25416956, 31515488]; TULP2 [HPRD, SPIKE; PMID 16189514, 16713569]; VIP [HPRD, SPIKE; PMID 16189514, 16713569]

Intercellular roles and location: intracellular